BioModels MODEL2504120001: Merkt2024 - SEIR based model of SARS-CoV-2 variant spread and cross-immunity in Ethiopia (part 1 of 6)

Publication: doi:10.1038/s41467-024-47556-2

Spanning August 2020 to July 2022, this model reconstructs SARS-CoV-2 infection and reinfection dynamics across multiple variants — mainly wildtype, Alpha, Delta, and Omicron BA.4/5. It describes how each variant spread through the population, incorporating cross-immunity between variants. The model is calibrated using seroprevalence data, PCR positivity rates, and variant sequencing, providing insights into how prior infections shaped susceptibility to future waves.

Compartments: Ethiopia (size 1)

Species
- Sus: initial 1.203e+08
- E_0: initial 0
- E_0_0: initial 0
- E_0_0_6: initial 0
- E_0_0_6_7: initial 0
- E_0_0_7: initial 0
- E_0_0_7_7: initial 0
- E_0_0_v_7: initial 0
- E_0_1: initial 0
- E_0_1_6: initial 0
- E_0_1_6_7: initial 0
- E_0_1_7: initial 0
- E_0_1_7_7: initial 0
- E_0_1_v_7: initial 0
- E_0_2: initial 0
- E_0_2_6: initial 0
- E_0_2_6_7: initial 0
- E_0_2_7: initial 0
- E_0_2_7_7: initial 0
- E_0_2_v_7: initial 0
- E_0_3: initial 0
- E_0_3_6: initial 0
- E_0_3_6_7: initial 0
- E_0_3_7: initial 0
- E_0_3_7_7: initial 0
- E_0_3_v_7: initial 0
- E_0_4: initial 0
- E_0_4_6: initial 0
- E_0_4_6_7: initial 0
- E_0_4_7: initial 0
- E_0_4_7_7: initial 0
- E_0_4_v_7: initial 0
- E_0_5: initial 0
- E_0_5_6: initial 0
- E_0_5_6_7: initial 0
- E_0_5_7: initial 0
- E_0_5_7_7: initial 0
- E_0_5_v_7: initial 0
- E_0_6: initial 0
- E_0_6_6: initial 0
- E_0_6_7: initial 0
- E_0_6_v_7: initial 0
- E_0_7: initial 0
- E_0_7_6: initial 0
- E_0_7_7: initial 0
- E_0_7_v_7: initial 0
- E_0_v_6: initial 0
- E_0_v_6_7: initial 0
- E_0_v_7: initial 0
- E_0_v_7_7: initial 0
- E_0_v_v_7: initial 0
- I_0: initial 0
- I_0_0: initial 0
- I_0_0_6: initial 0
- I_0_0_6_7: initial 0
- I_0_0_7: initial 0
- I_0_0_7_7: initial 0
- I_0_0_v_7: initial 0
- I_0_1: initial 0
- I_0_1_6: initial 0
- I_0_1_6_7: initial 0
- I_0_1_7: initial 0
- I_0_1_7_7: initial 0
- I_0_1_v_7: initial 0
- I_0_2: initial 0
- I_0_2_6: initial 0
- I_0_2_6_7: initial 0
- I_0_2_7: initial 0
- I_0_2_7_7: initial 0
- I_0_2_v_7: initial 0
- I_0_3: initial 0
- I_0_3_6: initial 0
- I_0_3_6_7: initial 0
- I_0_3_7: initial 0
- I_0_3_7_7: initial 0
- I_0_3_v_7: initial 0
- I_0_4: initial 0
- I_0_4_6: initial 0
- I_0_4_6_7: initial 0
- I_0_4_7: initial 0
- I_0_4_7_7: initial 0
- I_0_4_v_7: initial 0
- I_0_5: initial 0
- I_0_5_6: initial 0
- I_0_5_6_7: initial 0
- I_0_5_7: initial 0
- I_0_5_7_7: initial 0
- I_0_5_v_7: initial 0
- I_0_6: initial 0
- I_0_6_6: initial 0
- I_0_6_7: initial 0
- I_0_6_v_7: initial 0
- I_0_7: initial 0
- I_0_7_6: initial 0
- I_0_7_7: initial 0
- I_0_7_v_7: initial 0
- I_0_v_6: initial 0
- I_0_v_6_7: initial 0
- I_0_v_7: initial 0
- I_0_v_7_7: initial 0
- I_0_v_v_7: initial 0
- R_0: initial 0
- R_0_0: initial 0
- R_0_0_6: initial 0
- R_0_0_6_7: initial 0
- R_0_0_7: initial 0
- R_0_0_7_7: initial 0
- R_0_0_v: initial 0
- R_0_0_v_7: initial 0
- R_0_1: initial 0
- R_0_1_6: initial 0
- R_0_1_6_7: initial 0
- R_0_1_7: initial 0
- R_0_1_7_7: initial 0
- R_0_1_v: initial 0
- R_0_1_v_7: initial 0
- R_0_2: initial 0
- R_0_2_6: initial 0
- R_0_2_6_7: initial 0
- R_0_2_7: initial 0
- R_0_2_7_7: initial 0
- R_0_2_v: initial 0
- R_0_2_v_7: initial 0
- R_0_3: initial 0
- R_0_3_6: initial 0
- R_0_3_6_7: initial 0
- R_0_3_7: initial 0
- R_0_3_7_7: initial 0
- R_0_3_v: initial 0
- R_0_3_v_7: initial 0
- R_0_4: initial 0
- R_0_4_6: initial 0
- R_0_4_6_7: initial 0
- R_0_4_7: initial 0
- R_0_4_7_7: initial 0
- R_0_4_v: initial 0
- R_0_4_v_7: initial 0
- R_0_5: initial 0
- R_0_5_6: initial 0
- R_0_5_6_7: initial 0
- R_0_5_7: initial 0
- R_0_5_7_7: initial 0
- R_0_5_v: initial 0
- R_0_5_v_7: initial 0
- R_0_6: initial 0
- R_0_6_6: initial 0
- R_0_6_7: initial 0
- R_0_6_v: initial 0
- R_0_6_v_7: initial 0
- R_0_7: initial 0
- R_0_7_6: initial 0
- R_0_7_7: initial 0
- R_0_7_v: initial 0
- R_0_7_v_7: initial 0
- R_0_v: initial 0
- R_0_v_6: initial 0
- R_0_v_6_7: initial 0
- R_0_v_7: initial 0
- R_0_v_7_7: initial 0
- R_0_v_v: initial 0
- R_0_v_v_7: initial 0
- I_0_sum: initial 0
- E_1: initial 0
- E_1_0: initial 0
- E_1_0_6: initial 0
- E_1_0_6_7: initial 0
- E_1_0_7: initial 0
- E_1_0_7_7: initial 0
- E_1_0_v_7: initial 0
- E_1_1: initial 0
- E_1_1_6: initial 0
- E_1_1_6_7: initial 0
- E_1_1_7: initial 0
- E_1_1_7_7: initial 0
- E_1_1_v_7: initial 0
- E_1_2: initial 0
- E_1_2_6: initial 0
- E_1_2_6_7: initial 0
- E_1_2_7: initial 0
- E_1_2_7_7: initial 0
- E_1_2_v_7: initial 0
- E_1_3: initial 0
- E_1_3_6: initial 0
- E_1_3_6_7: initial 0
- E_1_3_7: initial 0
- E_1_3_7_7: initial 0
- E_1_3_v_7: initial 0
- E_1_4: initial 0
- E_1_4_6: initial 0
- E_1_4_6_7: initial 0
- E_1_4_7: initial 0
- E_1_4_7_7: initial 0
- E_1_4_v_7: initial 0
- E_1_5: initial 0
- E_1_5_6: initial 0
- E_1_5_6_7: initial 0
- E_1_5_7: initial 0
- E_1_5_7_7: initial 0
- E_1_5_v_7: initial 0
- E_1_6: initial 0
- E_1_6_6: initial 0
- E_1_6_7: initial 0
- E_1_6_v_7: initial 0
- E_1_7: initial 0
- E_1_7_6: initial 0
- E_1_7_7: initial 0
- E_1_7_v_7: initial 0
- E_1_v_6: initial 0
- E_1_v_6_7: initial 0
- E_1_v_7: initial 0
- E_1_v_7_7: initial 0
- E_1_v_v_7: initial 0
- I_1: initial 0
- I_1_0: initial 0
- I_1_0_6: initial 0
- I_1_0_6_7: initial 0
- I_1_0_7: initial 0
- I_1_0_7_7: initial 0
- I_1_0_v_7: initial 0
- I_1_1: initial 0
- I_1_1_6: initial 0
- I_1_1_6_7: initial 0
- I_1_1_7: initial 0
- I_1_1_7_7: initial 0
- I_1_1_v_7: initial 0
- I_1_2: initial 0
- I_1_2_6: initial 0
- I_1_2_6_7: initial 0
- I_1_2_7: initial 0
- I_1_2_7_7: initial 0
- I_1_2_v_7: initial 0
- I_1_3: initial 0
- I_1_3_6: initial 0
- I_1_3_6_7: initial 0
- I_1_3_7: initial 0
- I_1_3_7_7: initial 0
- I_1_3_v_7: initial 0
- I_1_4: initial 0
- I_1_4_6: initial 0
- I_1_4_6_7: initial 0
- I_1_4_7: initial 0
- I_1_4_7_7: initial 0
- I_1_4_v_7: initial 0
- I_1_5: initial 0
- I_1_5_6: initial 0
- I_1_5_6_7: initial 0
- I_1_5_7: initial 0
- I_1_5_7_7: initial 0
- I_1_5_v_7: initial 0
- I_1_6: initial 0
- I_1_6_6: initial 0
- I_1_6_7: initial 0
- I_1_6_v_7: initial 0
- I_1_7: initial 0
- I_1_7_6: initial 0
- I_1_7_7: initial 0
- I_1_7_v_7: initial 0
- I_1_v_6: initial 0
- I_1_v_6_7: initial 0
- I_1_v_7: initial 0
- I_1_v_7_7: initial 0
- I_1_v_v_7: initial 0
- R_1: initial 0
- R_1_0: initial 0
- R_1_0_6: initial 0
- R_1_0_6_7: initial 0
- R_1_0_7: initial 0
- R_1_0_7_7: initial 0
- R_1_0_v: initial 0
- R_1_0_v_7: initial 0
- R_1_1: initial 0
- R_1_1_6: initial 0
- R_1_1_6_7: initial 0
- R_1_1_7: initial 0
- R_1_1_7_7: initial 0
- R_1_1_v: initial 0
- R_1_1_v_7: initial 0
- R_1_2: initial 0
- R_1_2_6: initial 0
- R_1_2_6_7: initial 0
- R_1_2_7: initial 0
- R_1_2_7_7: initial 0
- R_1_2_v: initial 0
- R_1_2_v_7: initial 0
- R_1_3: initial 0
- R_1_3_6: initial 0
- R_1_3_6_7: initial 0
- R_1_3_7: initial 0
- R_1_3_7_7: initial 0
- R_1_3_v: initial 0
- R_1_3_v_7: initial 0
- R_1_4: initial 0
- R_1_4_6: initial 0
- R_1_4_6_7: initial 0
- R_1_4_7: initial 0
- R_1_4_7_7: initial 0
- R_1_4_v: initial 0
- R_1_4_v_7: initial 0
- R_1_5: initial 0
- R_1_5_6: initial 0
- R_1_5_6_7: initial 0
- R_1_5_7: initial 0
- R_1_5_7_7: initial 0
- R_1_5_v: initial 0
- R_1_5_v_7: initial 0
- R_1_6: initial 0
- R_1_6_6: initial 0
- R_1_6_7: initial 0
- R_1_6_v: initial 0
- R_1_6_v_7: initial 0
- R_1_7: initial 0
- R_1_7_6: initial 0
- R_1_7_7: initial 0
- R_1_7_v: initial 0
- R_1_7_v_7: initial 0
- R_1_v: initial 0
- R_1_v_6: initial 0
- R_1_v_6_7: initial 0
- R_1_v_7: initial 0
- R_1_v_7_7: initial 0
- R_1_v_v: initial 0
- R_1_v_v_7: initial 0
- I_1_sum: initial 0
- E_2: initial 0
- E_2_2: initial 0
- E_2_2_6: initial 0
- E_2_2_6_7: initial 0
- E_2_2_7: initial 0
- E_2_2_7_7: initial 0
- E_2_2_v_7: initial 0
- E_2_3: initial 0
- E_2_3_6: initial 0
- E_2_3_6_7: initial 0
- E_2_3_7: initial 0
- E_2_3_7_7: initial 0
- E_2_3_v_7: initial 0
- E_2_4: initial 0
- E_2_4_6: initial 0
- E_2_4_6_7: initial 0
- E_2_4_7: initial 0
- E_2_4_7_7: initial 0
- E_2_4_v_7: initial 0
- E_2_5: initial 0
- E_2_5_6: initial 0
- E_2_5_6_7: initial 0
- E_2_5_7: initial 0
- E_2_5_7_7: initial 0
- E_2_5_v_7: initial 0
- E_2_6: initial 0
- E_2_6_6: initial 0
- E_2_6_7: initial 0
- E_2_6_v_7: initial 0
- E_2_7: initial 0
- E_2_7_6: initial 0
- E_2_7_7: initial 0
- E_2_7_v_7: initial 0
- E_2_v_6: initial 0
- E_2_v_6_7: initial 0
- E_2_v_7: initial 0
- E_2_v_7_7: initial 0
- E_2_v_v_7: initial 0
- I_2: initial 0
- I_2_2: initial 0
- I_2_2_6: initial 0
- I_2_2_6_7: initial 0
- I_2_2_7: initial 0
- I_2_2_7_7: initial 0
- I_2_2_v_7: initial 0
- I_2_3: initial 0
- I_2_3_6: initial 0
- I_2_3_6_7: initial 0
- I_2_3_7: initial 0
- I_2_3_7_7: initial 0
- I_2_3_v_7: initial 0
- I_2_4: initial 0
- I_2_4_6: initial 0
- I_2_4_6_7: initial 0
- I_2_4_7: initial 0
- I_2_4_7_7: initial 0
- I_2_4_v_7: initial 0
- I_2_5: initial 0
- I_2_5_6: initial 0
- I_2_5_6_7: initial 0
- I_2_5_7: initial 0
- I_2_5_7_7: initial 0
- I_2_5_v_7: initial 0
- I_2_6: initial 0
- I_2_6_6: initial 0
- I_2_6_7: initial 0
- I_2_6_v_7: initial 0
- I_2_7: initial 0
- I_2_7_6: initial 0
- I_2_7_7: initial 0
- I_2_7_v_7: initial 0
- I_2_v_6: initial 0
- I_2_v_6_7: initial 0
- I_2_v_7: initial 0
- I_2_v_7_7: initial 0
- I_2_v_v_7: initial 0
- R_2: initial 0
- R_2_2: initial 0
- R_2_2_6: initial 0
- R_2_2_6_7: initial 0
- R_2_2_7: initial 0
- R_2_2_7_7: initial 0
- R_2_2_v: initial 0
- R_2_2_v_7: initial 0
- R_2_3: initial 0
- R_2_3_6: initial 0
- R_2_3_6_7: initial 0
- R_2_3_7: initial 0
- R_2_3_7_7: initial 0
- R_2_3_v: initial 0
- R_2_3_v_7: initial 0
- R_2_4: initial 0
- R_2_4_6: initial 0
- R_2_4_6_7: initial 0
- R_2_4_7: initial 0
- R_2_4_7_7: initial 0
- R_2_4_v: initial 0
- R_2_4_v_7: initial 0
- R_2_5: initial 0
- R_2_5_6: initial 0
- R_2_5_6_7: initial 0
- R_2_5_7: initial 0
- R_2_5_7_7: initial 0
- R_2_5_v: initial 0
- R_2_5_v_7: initial 0
- R_2_6: initial 0
- R_2_6_6: initial 0
- R_2_6_7: initial 0
- R_2_6_v: initial 0
- R_2_6_v_7: initial 0
- R_2_7: initial 0
- R_2_7_6: initial 0
- R_2_7_7: initial 0
- R_2_7_v: initial 0
- R_2_7_v_7: initial 0
- R_2_v: initial 0
- R_2_v_6: initial 0
- R_2_v_6_7: initial 0
- R_2_v_7: initial 0
- R_2_v_7_7: initial 0
- R_2_v_v: initial 0
- R_2_v_v_7: initial 0
- I_2_sum: initial 0
- E_3: initial 0
- E_3_2: initial 0
- E_3_2_6: initial 0
- E_3_2_6_7: initial 0
- E_3_2_7: initial 0
- E_3_2_7_7: initial 0
- E_3_2_v_7: initial 0
- E_3_3: initial 0
- E_3_3_6: initial 0
- E_3_3_6_7: initial 0
- E_3_3_7: initial 0
- E_3_3_7_7: initial 0
- E_3_3_v_7: initial 0
- E_3_4: initial 0
- E_3_4_6: initial 0
- E_3_4_6_7: initial 0
- E_3_4_7: initial 0
- E_3_4_7_7: initial 0
- E_3_4_v_7: initial 0
- E_3_5: initial 0
- E_3_5_6: initial 0
- E_3_5_6_7: initial 0
- E_3_5_7: initial 0
- E_3_5_7_7: initial 0
- E_3_5_v_7: initial 0
- E_3_6: initial 0
- E_3_6_6: initial 0
- E_3_6_7: initial 0
- E_3_6_v_7: initial 0
- E_3_7: initial 0
- E_3_7_6: initial 0
- E_3_7_7: initial 0
- E_3_7_v_7: initial 0
- E_3_v_6: initial 0
- E_3_v_6_7: initial 0
- E_3_v_7: initial 0
- E_3_v_7_7: initial 0
- E_3_v_v_7: initial 0
- I_3: initial 0
- I_3_2: initial 0
- I_3_2_6: initial 0
- I_3_2_6_7: initial 0
- I_3_2_7: initial 0
- I_3_2_7_7: initial 0
- I_3_2_v_7: initial 0
- I_3_3: initial 0
- I_3_3_6: initial 0
- I_3_3_6_7: initial 0
- I_3_3_7: initial 0
- I_3_3_7_7: initial 0
- I_3_3_v_7: initial 0
- I_3_4: initial 0
- I_3_4_6: initial 0
- I_3_4_6_7: initial 0
- I_3_4_7: initial 0
- I_3_4_7_7: initial 0
- I_3_4_v_7: initial 0
- I_3_5: initial 0
- I_3_5_6: initial 0
- I_3_5_6_7: initial 0
- I_3_5_7: initial 0
- I_3_5_7_7: initial 0
- I_3_5_v_7: initial 0
- I_3_6: initial 0
- I_3_6_6: initial 0
- I_3_6_7: initial 0
- I_3_6_v_7: initial 0
- I_3_7: initial 0
- I_3_7_6: initial 0
- I_3_7_7: initial 0
- I_3_7_v_7: initial 0
- I_3_v_6: initial 0
- I_3_v_6_7: initial 0
- I_3_v_7: initial 0
- I_3_v_7_7: initial 0
- I_3_v_v_7: initial 0
- R_3: initial 0
- R_3_2: initial 0
- R_3_2_6: initial 0
- R_3_2_6_7: initial 0
- R_3_2_7: initial 0
- R_3_2_7_7: initial 0
- R_3_2_v: initial 0
- R_3_2_v_7: initial 0
- R_3_3: initial 0
- R_3_3_6: initial 0
- R_3_3_6_7: initial 0
- R_3_3_7: initial 0
- R_3_3_7_7: initial 0
- R_3_3_v: initial 0
- R_3_3_v_7: initial 0
- R_3_4: initial 0
- R_3_4_6: initial 0
- R_3_4_6_7: initial 0
- R_3_4_7: initial 0
- R_3_4_7_7: initial 0
- R_3_4_v: initial 0
- R_3_4_v_7: initial 0
- R_3_5: initial 0
- R_3_5_6: initial 0
- R_3_5_6_7: initial 0
- R_3_5_7: initial 0
- R_3_5_7_7: initial 0
- R_3_5_v: initial 0
- R_3_5_v_7: initial 0
- R_3_6: initial 0
- R_3_6_6: initial 0
- R_3_6_7: initial 0
- R_3_6_v: initial 0
- R_3_6_v_7: initial 0
- R_3_7: initial 0
- R_3_7_6: initial 0
- R_3_7_7: initial 0
- R_3_7_v: initial 0
- R_3_7_v_7: initial 0
- R_3_v: initial 0
- R_3_v_6: initial 0
- R_3_v_6_7: initial 0
- R_3_v_7: initial 0
- R_3_v_7_7: initial 0
- R_3_v_v: initial 0
- R_3_v_v_7: initial 0
- I_3_sum: initial 0
- E_4: initial 0
- E_4_2: initial 0
- E_4_2_6: initial 0
- E_4_2_6_7: initial 0
- E_4_2_7: initial 0
- E_4_2_7_7: initial 0
- E_4_2_v_7: initial 0
- E_4_3: initial 0
- E_4_3_6: initial 0
- E_4_3_6_7: initial 0
- E_4_3_7: initial 0
- E_4_3_7_7: initial 0
- E_4_3_v_7: initial 0
- E_4_4: initial 0
- E_4_4_6: initial 0
- E_4_4_6_7: initial 0
- E_4_4_7: initial 0
- E_4_4_7_7: initial 0
- E_4_4_v_7: initial 0
- E_4_5: initial 0
- E_4_5_6: initial 0
- E_4_5_6_7: initial 0
- E_4_5_7: initial 0
- E_4_5_7_7: initial 0
- E_4_5_v_7: initial 0
- E_4_6: initial 0
- E_4_6_6: initial 0
- E_4_6_7: initial 0
- E_4_6_v_7: initial 0
- E_4_7: initial 0
- E_4_7_6: initial 0
- E_4_7_7: initial 0
- E_4_7_v_7: initial 0
- E_4_v_6: initial 0
- E_4_v_6_7: initial 0
- E_4_v_7: initial 0
- E_4_v_7_7: initial 0
- E_4_v_v_7: initial 0
- I_4: initial 0
- I_4_2: initial 0
- I_4_2_6: initial 0
- I_4_2_6_7: initial 0
- I_4_2_7: initial 0
- I_4_2_7_7: initial 0
- I_4_2_v_7: initial 0
- I_4_3: initial 0
- I_4_3_6: initial 0
- I_4_3_6_7: initial 0
- I_4_3_7: initial 0
- I_4_3_7_7: initial 0
- I_4_3_v_7: initial 0
- I_4_4: initial 0
- I_4_4_6: initial 0
- I_4_4_6_7: initial 0
- I_4_4_7: initial 0
- I_4_4_7_7: initial 0
- I_4_4_v_7: initial 0
- I_4_5: initial 0
- I_4_5_6: initial 0
- I_4_5_6_7: initial 0
- I_4_5_7: initial 0
- I_4_5_7_7: initial 0
- I_4_5_v_7: initial 0
- I_4_6: initial 0
- I_4_6_6: initial 0
- I_4_6_7: initial 0
- I_4_6_v_7: initial 0
- I_4_7: initial 0
- I_4_7_6: initial 0
- I_4_7_7: initial 0
- I_4_7_v_7: initial 0
- I_4_v_6: initial 0
- I_4_v_6_7: initial 0
- I_4_v_7: initial 0
- I_4_v_7_7: initial 0
- I_4_v_v_7: initial 0
- R_4: initial 0
- R_4_2: initial 0
- R_4_2_6: initial 0
- R_4_2_6_7: initial 0
- R_4_2_7: initial 0
- R_4_2_7_7: initial 0
- R_4_2_v: initial 0
- R_4_2_v_7: initial 0
- R_4_3: initial 0
- R_4_3_6: initial 0
- R_4_3_6_7: initial 0
- R_4_3_7: initial 0
- R_4_3_7_7: initial 0
- R_4_3_v: initial 0
- R_4_3_v_7: initial 0
- R_4_4: initial 0
- R_4_4_6: initial 0
- R_4_4_6_7: initial 0
- R_4_4_7: initial 0
- R_4_4_7_7: initial 0
- R_4_4_v: initial 0
- R_4_4_v_7: initial 0
- R_4_5: initial 0
- R_4_5_6: initial 0
- R_4_5_6_7: initial 0
- R_4_5_7: initial 0
- R_4_5_7_7: initial 0
- R_4_5_v: initial 0
- R_4_5_v_7: initial 0
- R_4_6: initial 0
- R_4_6_6: initial 0
- R_4_6_7: initial 0
- R_4_6_v: initial 0
- R_4_6_v_7: initial 0
- R_4_7: initial 0
- R_4_7_6: initial 0
- R_4_7_7: initial 0
- R_4_7_v: initial 0
- R_4_7_v_7: initial 0
- R_4_v: initial 0
- R_4_v_6: initial 0
- R_4_v_6_7: initial 0
- R_4_v_7: initial 0
- R_4_v_7_7: initial 0
- R_4_v_v: initial 0
- R_4_v_v_7: initial 0
- I_4_sum: initial 0
- E_5: initial 0
- E_5_5: initial 0
- E_5_5_6: initial 0
- E_5_5_6_7: initial 0
- E_5_5_7: initial 0
- E_5_5_7_7: initial 0
- E_5_5_v_7: initial 0
- E_5_6: initial 0
- E_5_6_6: initial 0
- E_5_6_7: initial 0
- E_5_6_v_7: initial 0
- E_5_7: initial 0
- E_5_7_6: initial 0
- E_5_7_7: initial 0
- E_5_7_v_7: initial 0
- E_5_v_6: initial 0
- E_5_v_6_7: initial 0
- E_5_v_7: initial 0
- E_5_v_7_7: initial 0
- E_5_v_v_7: initial 0
- I_5: initial 0
- I_5_5: initial 0
- I_5_5_6: initial 0
- I_5_5_6_7: initial 0
- I_5_5_7: initial 0
- I_5_5_7_7: initial 0
- I_5_5_v_7: initial 0
- I_5_6: initial 0
- I_5_6_6: initial 0
- I_5_6_7: initial 0
- I_5_6_v_7: initial 0
- I_5_7: initial 0
- I_5_7_6: initial 0
- I_5_7_7: initial 0
- I_5_7_v_7: initial 0
- I_5_v_6: initial 0
- I_5_v_6_7: initial 0
- I_5_v_7: initial 0
- I_5_v_7_7: initial 0
- I_5_v_v_7: initial 0
- R_5: initial 0
- R_5_5: initial 0
- R_5_5_6: initial 0
- R_5_5_6_7: initial 0
- R_5_5_7: initial 0
- R_5_5_7_7: initial 0
- R_5_5_v: initial 0
- R_5_5_v_7: initial 0
- R_5_6: initial 0
- R_5_6_6: initial 0
- R_5_6_7: initial 0
- R_5_6_v: initial 0
- R_5_6_v_7: initial 0
- R_5_7: initial 0
- R_5_7_6: initial 0
- R_5_7_7: initial 0
- R_5_7_v: initial 0
- R_5_7_v_7: initial 0
- R_5_v: initial 0
- R_5_v_6: initial 0
- R_5_v_6_7: initial 0
- R_5_v_7: initial 0
- R_5_v_7_7: initial 0
- R_5_v_v: initial 0
- R_5_v_v_7: initial 0
- I_5_sum: initial 0
- E_6: initial 0
- E_6_6: initial 0
- E_6_7: initial 0
- E_6_v_6: initial 0
- E_6_v_7: initial 0
- E_6_v_v_7: initial 0
- I_6: initial 0
- I_6_6: initial 0
- I_6_7: initial 0
- I_6_v_6: initial 0
- I_6_v_7: initial 0
- I_6_v_v_7: initial 0
- R_6: initial 0
- R_6_6: initial 0
- R_6_6_v: initial 0
- R_6_7: initial 0
- R_6_7_v: initial 0
- R_6_v: initial 0
- R_6_v_6: initial 0
- R_6_v_7: initial 0
- R_6_v_v: initial 0
- R_6_v_v_7: initial 0
- I_6_sum: initial 0
- E_7: initial 0
- E_7_6: initial 0
- E_7_7: initial 0
- E_7_v_6: initial 0
- E_7_v_7: initial 0
- E_7_v_v_7: initial 0
- I_7: initial 0
- I_7_6: initial 0
- I_7_7: initial 0
- I_7_v_6: initial 0
- I_7_v_7: initial 0
- I_7_v_v_7: initial 0
- R_7: initial 0
- R_7_6: initial 0
- R_7_6_v: initial 0
- R_7_7: initial 0
- R_7_7_v: initial 0
- R_7_v: initial 0
- R_7_v_6: initial 0
- R_7_v_7: initial 0
- R_7_v_v: initial 0
- R_7_v_v_7: initial 0
- I_7_sum: initial 0
- E_v_0: initial 0
- E_v_0_6: initial 0
- E_v_0_6_7: initial 0
- E_v_0_7: initial 0
- E_v_0_7_7: initial 0
- E_v_0_v_7: initial 0
- E_v_1: initial 0
- E_v_1_6: initial 0
- E_v_1_6_7: initial 0
- E_v_1_7: initial 0
- E_v_1_7_7: initial 0
- E_v_1_v_7: initial 0
- E_v_2: initial 0
- E_v_2_6: initial 0
- E_v_2_6_7: initial 0
- E_v_2_7: initial 0
- E_v_2_7_7: initial 0
- E_v_2_v_7: initial 0
- E_v_3: initial 0
- E_v_3_6: initial 0
- E_v_3_6_7: initial 0
- E_v_3_7: initial 0
- E_v_3_7_7: initial 0
- E_v_3_v_7: initial 0
- E_v_4: initial 0
- E_v_4_6: initial 0
- E_v_4_6_7: initial 0
- E_v_4_7: initial 0
- E_v_4_7_7: initial 0
- E_v_4_v_7: initial 0
- E_v_5: initial 0
- E_v_5_6: initial 0
- E_v_5_6_7: initial 0
- E_v_5_7: initial 0
- E_v_5_7_7: initial 0
- E_v_5_v_7: initial 0
- E_v_6: initial 0
- E_v_6_6: initial 0
- E_v_6_7: initial 0
- E_v_6_v_7: initial 0
- E_v_7: initial 0
- E_v_7_6: initial 0
- E_v_7_7: initial 0
- E_v_7_v_7: initial 0
- E_v_v_6: initial 0
- E_v_v_6_7: initial 0
- E_v_v_7: initial 0
- E_v_v_7_7: initial 0
- E_v_v_v_7: initial 0
- I_v_0: initial 0
- I_v_0_6: initial 0
- I_v_0_6_7: initial 0
- I_v_0_7: initial 0
- I_v_0_7_7: initial 0
- I_v_0_v_7: initial 0
- I_v_1: initial 0
- I_v_1_6: initial 0
- I_v_1_6_7: initial 0
- I_v_1_7: initial 0
- I_v_1_7_7: initial 0
- I_v_1_v_7: initial 0
- I_v_2: initial 0
- I_v_2_6: initial 0
- I_v_2_6_7: initial 0
- I_v_2_7: initial 0
- I_v_2_7_7: initial 0
- I_v_2_v_7: initial 0
- I_v_3: initial 0
- I_v_3_6: initial 0
- I_v_3_6_7: initial 0
- I_v_3_7: initial 0
- I_v_3_7_7: initial 0
- I_v_3_v_7: initial 0
- I_v_4: initial 0
- I_v_4_6: initial 0
- I_v_4_6_7: initial 0
- I_v_4_7: initial 0
- I_v_4_7_7: initial 0
- I_v_4_v_7: initial 0
- I_v_5: initial 0
- I_v_5_6: initial 0
- I_v_5_6_7: initial 0
- I_v_5_7: initial 0
- I_v_5_7_7: initial 0
- I_v_5_v_7: initial 0
- I_v_6: initial 0
- I_v_6_6: initial 0
- I_v_6_7: initial 0
- I_v_6_v_7: initial 0
- I_v_7: initial 0
- I_v_7_6: initial 0
- I_v_7_7: initial 0
- I_v_7_v_7: initial 0
- I_v_v_6: initial 0
- I_v_v_6_7: initial 0
- I_v_v_7: initial 0
- I_v_v_7_7: initial 0
- I_v_v_v_7: initial 0
- R_v: initial 0
- R_v_0: initial 0
- R_v_0_6: initial 0
- R_v_0_6_7: initial 0
- R_v_0_7: initial 0
- R_v_0_7_7: initial 0
- R_v_0_v: initial 0
- R_v_0_v_7: initial 0
- R_v_1: initial 0
- R_v_1_6: initial 0
- R_v_1_6_7: initial 0
- R_v_1_7: initial 0
- R_v_1_7_7: initial 0
- R_v_1_v: initial 0
- R_v_1_v_7: initial 0
- R_v_2: initial 0
- R_v_2_6: initial 0
- R_v_2_6_7: initial 0
- R_v_2_7: initial 0
- R_v_2_7_7: initial 0
- R_v_2_v: initial 0
- R_v_2_v_7: initial 0
- R_v_3: initial 0
- R_v_3_6: initial 0
- R_v_3_6_7: initial 0
- R_v_3_7: initial 0
- R_v_3_7_7: initial 0
- R_v_3_v: initial 0
- R_v_3_v_7: initial 0
- R_v_4: initial 0
- R_v_4_6: initial 0
- R_v_4_6_7: initial 0
- R_v_4_7: initial 0
- R_v_4_7_7: initial 0
- R_v_4_v: initial 0
- R_v_4_v_7: initial 0
- R_v_5: initial 0
- R_v_5_6: initial 0
- R_v_5_6_7: initial 0
- R_v_5_7: initial 0
- R_v_5_7_7: initial 0
- R_v_5_v: initial 0
- R_v_5_v_7: initial 0
- R_v_6: initial 0
- R_v_6_6: initial 0
- R_v_6_7: initial 0
- R_v_6_v: initial 0
- R_v_6_v_7: initial 0
- R_v_7: initial 0
- R_v_7_6: initial 0
- R_v_7_7: initial 0
- R_v_7_v: initial 0
- R_v_7_v_7: initial 0
- R_v_v: initial 0
- R_v_v_6: initial 0
- R_v_v_6_7: initial 0
- R_v_v_7: initial 0
- R_v_v_7_7: initial 0
- R_v_v_v: initial 0
- R_v_v_v_7: initial 0
- N_sum: initial 0
- R_1x_sum: initial 0
- R_2x_sum: initial 0

Reactions
1. vaccination_Sus: Sus => R_v
   rate = vacc1 * Sus
2. vaccination_R_0: R_0 => R_0_v
   rate = vacc1 * R_0
3. vaccination_R_0_0: R_0_0 => R_0_0_v
   rate = vacc1 * R_0_0
4. vaccination_R_0_1: R_0_1 => R_0_1_v
   rate = vacc1 * R_0_1
5. vaccination_R_0_2: R_0_2 => R_0_2_v
   rate = vacc1 * R_0_2
6. vaccination_R_0_3: R_0_3 => R_0_3_v
   rate = vacc1 * R_0_3
7. vaccination_R_0_4: R_0_4 => R_0_4_v
   rate = vacc1 * R_0_4
8. vaccination_R_0_5: R_0_5 => R_0_5_v
   rate = vacc1 * R_0_5
9. vaccination_R_0_6: R_0_6 => R_0_6_v
   rate = vacc1 * R_0_6
10. vaccination_R_0_7: R_0_7 => R_0_7_v
   rate = vacc1 * R_0_7
11. vaccination_R_0_v: R_0_v => R_0_v_v
   rate = vacc2 * R_0_v
12. exposure_0: Sus => E_0
   modifiers: N_sum, I_0_sum
   rate = (1 - seas_frac + seas_frac * exp(sin(2 * pi * time / 365 + seas_shift)) / exp(1)) * beta_0 * beta * I_0_sum / N_sum * Sus
13. exposure_0_0: R_0 => E_0_0
   modifiers: N_sum, I_0_sum
   rate = (1 - seas_frac + seas_frac * exp(sin(2 * pi * time / 365 + seas_shift)) / exp(1)) * (1 - s0 * s^0) * beta_0 * beta * I_0_sum / N_sum * R_0
14. exposure_0_0_6: R_0_0 => E_0_0_6
   modifiers: N_sum, I_6_sum
   rate = (1 - seas_frac + seas_frac * exp(sin(2 * pi * time / 365 + seas_shift)) / exp(1)) * (1 - s0 * s^3) * beta_6 * beta_5 * beta_2 * beta * I_6_sum / N_sum * R_0_0
15. exposure_0_0_6_7: R_0_0_6 => E_0_0_6_7
   modifiers: N_sum, I_7_sum
   rate = (1 - seas_frac + seas_frac * exp(sin(2 * pi * time / 365 + seas_shift)) / exp(1)) * (1 - s0 * s^2) * beta_7 * beta_6 * beta_5 * beta_2 * beta * I_7_sum / N_sum * R_0_0_6
16. exposure_0_0_7: R_0_0 => E_0_0_7
   modifiers: N_sum, I_7_sum
   rate = (1 - seas_frac + seas_frac * exp(sin(2 * pi * time / 365 + seas_shift)) / exp(1)) * (1 - s0 * s^5) * beta_7 * beta_6 * beta_5 * beta_2 * beta * I_7_sum / N_sum * R_0_0
17. exposure_0_0_7_7: R_0_0_7 => E_0_0_7_7
   modifiers: N_sum, I_7_sum
   rate = (1 - seas_frac + seas_frac * exp(sin(2 * pi * time / 365 + seas_shift)) / exp(1)) * (1 - s0 * s^0) * beta_7 * beta_6 * beta_5 * beta_2 * beta * I_7_sum / N_sum * R_0_0_7
18. exposure_0_0_v_7: R_0_0_v => E_0_0_v_7
   modifiers: N_sum, I_7_sum
   rate = (1 - seas_frac + seas_frac * exp(sin(2 * pi * time / 365 + seas_shift)) / exp(1)) * (1 - s0 * s^5) * beta_7 * beta_6 * beta_5 * beta_2 * beta * I_7_sum / N_sum * R_0_0_v
19. exposure_0_1: R_0 => E_0_1
   modifiers: N_sum, I_1_sum
   rate = (1 - seas_frac + seas_frac * exp(sin(2 * pi * time / 365 + seas_shift)) / exp(1)) * (1 - s0 * s^1) * beta_1 * beta * I_1_sum / N_sum * R_0
20. exposure_0_1_6: R_0_1 => E_0_1_6
   modifiers: N_sum, I_6_sum
   rate = (1 - seas_frac + seas_frac * exp(sin(2 * pi * time / 365 + seas_shift)) / exp(1)) * (1 - s0 * s^4) * beta_6 * beta_5 * beta_2 * beta * I_6_sum / N_sum * R_0_1
21. exposure_0_1_6_7: R_0_1_6 => E_0_1_6_7
   modifiers: N_sum, I_7_sum
   rate = (1 - seas_frac + seas_frac * exp(sin(2 * pi * time / 365 + seas_shift)) / exp(1)) * (1 - s0 * s^3) * beta_7 * beta_6 * beta_5 * beta_2 * beta * I_7_sum / N_sum * R_0_1_6
22. exposure_0_1_7: R_0_1 => E_0_1_7
   modifiers: N_sum, I_7_sum
   rate = (1 - seas_frac + seas_frac * exp(sin(2 * pi * time / 365 + seas_shift)) / exp(1)) * (1 - s0 * s^6) * beta_7 * beta_6 * beta_5 * beta_2 * beta * I_7_sum / N_sum * R_0_1
23. exposure_0_1_7_7: R_0_1_7 => E_0_1_7_7
   modifiers: N_sum, I_7_sum
   rate = (1 - seas_frac + seas_frac * exp(sin(2 * pi * time / 365 + seas_shift)) / exp(1)) * (1 - s0 * s^1) * beta_7 * beta_6 * beta_5 * beta_2 * beta * I_7_sum / N_sum * R_0_1_7
24. exposure_0_1_v_7: R_0_1_v => E_0_1_v_7
   modifiers: N_sum, I_7_sum
   rate = (1 - seas_frac + seas_frac * exp(sin(2 * pi * time / 365 + seas_shift)) / exp(1)) * (1 - s0 * s^6) * beta_7 * beta_6 * beta_5 * beta_2 * beta * I_7_sum / N_sum * R_0_1_v
25. exposure_0_2: R_0 => E_0_2
   modifiers: N_sum, I_2_sum
   rate = (1 - seas_frac + seas_frac * exp(sin(2 * pi * time / 365 + seas_shift)) / exp(1)) * (1 - s0 * s^2) * beta_2 * beta * I_2_sum / N_sum * R_0
26. exposure_0_2_6: R_0_2 => E_0_2_6
   modifiers: N_sum, I_6_sum
   rate = (1 - seas_frac + seas_frac * exp(sin(2 * pi * time / 365 + seas_shift)) / exp(1)) * (1 - s0 * s^1) * beta_6 * beta_5 * beta_2 * beta * I_6_sum / N_sum * R_0_2
27. exposure_0_2_6_7: R_0_2_6 => E_0_2_6_7
   modifiers: N_sum, I_7_sum
   rate = (1 - seas_frac + seas_frac * exp(sin(2 * pi * time / 365 + seas_shift)) / exp(1)) * (1 - s0 * s^2) * beta_7 * beta_6 * beta_5 * beta_2 * beta * I_7_sum / N_sum * R_0_2_6
28. exposure_0_2_7: R_0_2 => E_0_2_7
   modifiers: N_sum, I_7_sum
   rate = (1 - seas_frac + seas_frac * exp(sin(2 * pi * time / 365 + seas_shift)) / exp(1)) * (1 - s0 * s^3) * beta_7 * beta_6 * beta_5 * beta_2 * beta * I_7_sum / N_sum * R_0_2
29. exposure_0_2_7_7: R_0_2_7 => E_0_2_7_7
   modifiers: N_sum, I_7_sum
   rate = (1 - seas_frac + seas_frac * exp(sin(2 * pi * time / 365 + seas_shift)) / exp(1)) * (1 - s0 * s^0) * beta_7 * beta_6 * beta_5 * beta_2 * beta * I_7_sum / N_sum * R_0_2_7
30. exposure_0_2_v_7: R_0_2_v => E_0_2_v_7
   modifiers: N_sum, I_7_sum
   rate = (1 - seas_frac + seas_frac * exp(sin(2 * pi * time / 365 + seas_shift)) / exp(1)) * (1 - s0 * s^3) * beta_7 * beta_6 * beta_5 * beta_2 * beta * I_7_sum / N_sum * R_0_2_v
31. exposure_0_3: R_0 => E_0_3
   modifiers: N_sum, I_3_sum
   rate = (1 - seas_frac + seas_frac * exp(sin(2 * pi * time / 365 + seas_shift)) / exp(1)) * (1 - s0 * s^3) * beta_3 * beta * I_3_sum / N_sum * R_0
32. exposure_0_3_6: R_0_3 => E_0_3_6
   modifiers: N_sum, I_6_sum
   rate = (1 - seas_frac + seas_frac * exp(sin(2 * pi * time / 365 + seas_shift)) / exp(1)) * (1 - s0 * s^4) * beta_6 * beta_5 * beta_2 * beta * I_6_sum / N_sum * R_0_3
33. exposure_0_3_6_7: R_0_3_6 => E_0_3_6_7
   modifiers: N_sum, I_7_sum
   rate = (1 - seas_frac + seas_frac * exp(sin(2 * pi * time / 365 + seas_shift)) / exp(1)) * (1 - s0 * s^2) * beta_7 * beta_6 * beta_5 * beta_2 * beta * I_7_sum / N_sum * R_0_3_6
34. exposure_0_3_7: R_0_3 => E_0_3_7
   modifiers: N_sum, I_7_sum
   rate = (1 - seas_frac + seas_frac * exp(sin(2 * pi * time / 365 + seas_shift)) / exp(1)) * (1 - s0 * s^4) * beta_7 * beta_6 * beta_5 * beta_2 * beta * I_7_sum / N_sum * R_0_3
35. exposure_0_3_7_7: R_0_3_7 => E_0_3_7_7
   modifiers: N_sum, I_7_sum
   rate = (1 - seas_frac + seas_frac * exp(sin(2 * pi * time / 365 + seas_shift)) / exp(1)) * (1 - s0 * s^1) * beta_7 * beta_6 * beta_5 * beta_2 * beta * I_7_sum / N_sum * R_0_3_7
36. exposure_0_3_v_7: R_0_3_v => E_0_3_v_7
   modifiers: N_sum, I_7_sum
   rate = (1 - seas_frac + seas_frac * exp(sin(2 * pi * time / 365 + seas_shift)) / exp(1)) * (1 - s0 * s^4) * beta_7 * beta_6 * beta_5 * beta_2 * beta * I_7_sum / N_sum * R_0_3_v
37. exposure_0_4: R_0 => E_0_4
   modifiers: N_sum, I_4_sum
   rate = (1 - seas_frac + seas_frac * exp(sin(2 * pi * time / 365 + seas_shift)) / exp(1)) * (1 - s0 * s^1) * beta_4 * beta_2 * beta * I_4_sum / N_sum * R_0
38. exposure_0_4_6: R_0_4 => E_0_4_6
   modifiers: N_sum, I_6_sum
   rate = (1 - seas_frac + seas_frac * exp(sin(2 * pi * time / 365 + seas_shift)) / exp(1)) * (1 - s0 * s^4) * beta_6 * beta_5 * beta_2 * beta * I_6_sum / N_sum * R_0_4
39. exposure_0_4_6_7: R_0_4_6 => E_0_4_6_7
   modifiers: N_sum, I_7_sum
   rate = (1 - seas_frac + seas_frac * exp(sin(2 * pi * time / 365 + seas_shift)) / exp(1)) * (1 - s0 * s^3) * beta_7 * beta_6 * beta_5 * beta_2 * beta * I_7_sum / N_sum * R_0_4_6
40. exposure_0_4_7: R_0_4 => E_0_4_7
   modifiers: N_sum, I_7_sum
   rate = (1 - seas_frac + seas_frac * exp(sin(2 * pi * time / 365 + seas_shift)) / exp(1)) * (1 - s0 * s^6) * beta_7 * beta_6 * beta_5 * beta_2 * beta * I_7_sum / N_sum * R_0_4